16alpha-Hydroxytestosterone
KEGG compound C14600
Also called: 16alpha,17beta-Dihydroxy-4-androsten-3-one

[Properties]
Formula: C19H28O3
Exact mass: 304.2038
Mol weight: 304.42

[Cross-references]
CAS: 63-01-4
PubChem: 17395600
ChEBI: 34172
J-GLOBAL: J131.276F
